Organism: Geobacillus sp. (strain WCH70)

Sub-pathway: L-isoleucine from 2-oxobutanoate
Step 2 of 4: Ketol-acid reductoisomerase (NADP(+)), gene ilvC (GWCH70_2594), UniProt C5D5M1, EC 1.1.1.86
  (2R)-2,3-dihydroxy-3-methylbutanoate + NADP(+) = (2S)-2-acetolactate + NADPH + H(+) [RHEA:22068]
  (2R,3R)-2,3-dihydroxy-3-methylpentanoate + NADP(+) = (S)-2-ethyl-2-hydroxy-3-oxobutanoate + NADPH + H(+) [RHEA:13493]
  Cofactors: Mg(2+)
  Evidence for the pathway: by sequence model

Pathway: L-isoleucine biosynthesis (amino-acid biosynthesis) in Geobacillus sp. (strain WCH70).
